Reaction: (2E)-hexadecenoyl-CoA + H2O = (3S)-hydroxyhexadecanoyl-CoA
Mass and charge balanced.

The same reaction in each source database:
- BiGG: H2O H2O + Trans-Hexadec-2-enoyl-CoA = (S)-3-Hydroxyhexadecanoyl-CoA
- BiGG: 3S-Hydroxyhexadecanoyl Coenzyme A = H2O H2O + Trans-Hexadec-2-enoyl-CoA
- KEGG: (S)-3-Hydroxyhexadecanoyl-CoA <=> trans-Hexadec-2-enoyl-CoA + H2O
- MetaCyc: (S)-3-hydroxyhexadecanoyl-CoA <=> (2E)-hexadec-2-enoyl-CoA + H2O
- Rhea: (3S)-hydroxyhexadecanoyl-CoA = (2E)-hexadecenoyl-CoA + H2O
- SABIO-RK: (S)-3-Hydroxyhexadecanoyl-CoA = H2O + trans-Hexadec-2-enoyl-CoA
- ModelSEED: (S)-3-Hydroxyhexadecanoyl-CoA = H2O + (2E)-Hexadecenoyl-CoA
- VMH: Water + trans-Hexadec-2-enoyl-CoA => (S)-3-Hydroxyhexadecanoyl-CoA
- VMH: trans-Hexadec-2-enoyl-CoA + Water => (S)-3-Hydroxyhexadecanoyl-CoA

Names: 3-hydroxyacyl-CoA dehydratase (3-hydroxyhexadecanoyl-CoA); Enoyl-CoA hydratase (C16:0); 3 hydroxyacyl CoA dehydratase 3 hydroxyhexadecanoyl CoA peroxisomal; (S)-3-Hydroxyhexadecanoyl Coenzyme A Hydro-Lyase; (S)-3-hydroxyhexadecanoyl-CoA hydro-lyase; (E)-hexadec-2-enoyl-CoA hydratase; (S)-3-Hydroxyhexadecanoyl-CoA hydro-lyase; R04738; enoyl-CoA hydratase (C16:0); enoyl-coa hydratase (c16:0); 3-hydroxyacyl-CoA dehydratase (3-hydroxyhexadecanoyl-CoA), peroxisomal; ECOAH7p; R_ECOAH7m; enoyl-CoA hydratase; medium-chain-enoyl-CoA hydratase
EC numbers: 4.2.1.17 (enoyl-CoA hydratase); 4.2.1.74 (medium-chain-enoyl-CoA hydratase)
Source identifiers: BiGG ECOAH7, BiGG ECOAH7m, BiGG ECOAH7p, BiGG r0716_1, BiGG r0717, KEGG R04738, MetaCyc RXN-14272, Rhea 31163, SABIO-RK 4394, ModelSEED rxn03240, ModelSEED rxn19664, ModelSEED rxn34733, VMH r0716, VMH r0717
MetaNetX MNXR192055
